MNXR171553: reaction in the MetaNetX namespace

Reaction: 2 H(+) + perillate + NADPH = (4S)-perillyl aldehyde + NADP(+) + H2O
Mass and charge balanced.
Compounds:
- H(+) (MNXM1; mnx:PROTON), H, charge 1, SMILES [H+]
- perillate (MNXM2414; chebi:62641), C10H13O2, charge -1, SMILES C=C(C)C1CC=C(C(=O)[O-])CC1
- NADPH (MNXM738702; chebi:57783), C21H26N7O17P3, charge -4, SMILES NC(=O)C1=CN([C@@H]2O[C@H](COP(=O)([O-])OP(=O)([O-])OC[C@H]3O[C@@H](N4C=NC5=C4N=CN=C5N)[C@H](OP(=O)([O-])[O-])[C@@H]3O)[C@@H](O)[C@H]2O)C=CC1
- (4S)-perillyl aldehyde (MNXM2149; metacycM:CPD-20030), C10H14O, charge 0, SMILES C=C(C)[C@@H]1CC=C(C=O)CC1
- NADP(+) (MNXM5; chebi:58349), C21H25N7O17P3, charge -3, SMILES NC(=O)C1=CC=C[N+]([C@@H]2O[C@H](COP(=O)([O-])OP(=O)([O-])OC[C@H]3O[C@@H](N4C=NC5=C4N=CN=C5N)[C@H](OP(=O)([O-])[O-])[C@@H]3O)[C@@H](O)[C@H]2O)=C1
- H2O (WATER; mnx:WATER), H2O, charge 0, SMILES [H]O[H]

The same reaction in each source database:
- Rhea 60732: perillyl aldehyde + NADP(+) + H2O = perillate + NADPH + 2 H(+)
